# Medazepam hydrochloride (USAN)
KEGG drug D04882
Also called: Nobrium (TN)

Properties:
- Formula: C16H15ClN2. HCl
- Exact mass: 306.0691
- Mol weight: 307.21

Efficacy:
- Antianxiety, Minor tranquilizer

Pathways of the targets:
- Neuroactive ligand-receptor interaction (hsa04080)
- GABAergic synapse (hsa04727)

Interactions:
- Drug interaction

Class:
- Neuropsychiatric agent
- DG01567  GABA-A receptor agonist
- DG01914  Anxiolytics, benzodiazepine derivatives

Classification:
- Anatomical Therapeutic Chemical (ATC) classification > N NERVOUS SYSTEM > N05 PSYCHOLEPTICS > N05B ANXIOLYTICS > N05BA Benzodiazepine derivatives > N05BA03 Medazepam
- Drug groups > Neuropsychiatric agent > DG01567  GABA-A receptor agonist > DG00909  Medazepam
- Drug groups > Neuropsychiatric agent > DG01914  Anxiolytics, benzodiazepine derivatives > DG00909  Medazepam
- Target-based classification of drugs > Ion channels > Ligand-gated ion channels > GABA (ionotropic) > GABR

Comment:
- Benzodiazepines
- ATC code: N05BA03
- Chemical structure group: DG00909
- Product (DG00909): D01292<JP>

Cross-references:
- CAS: 2898-11-5
- PubChem: 47206646
- LigandBox: D04882
- NIKKAJI: J310.969K
